3-Hydroxyechinenone (cpd14689) in ModelSEED biochemistry

formula C40H54O2, charge 0, mass 566.0; SMILES CC1=C(/C=C/C(C)=C/C=C/C(C)=C/C=C/C=C(C)/C=C/C=C(C)/C=C/C2=C(C)C(=O)CCC2(C)C)C(C)(C)CC(O)C1; InChIKey ZRCXVNZZDQGBQT-DKLMTRRASA-N

Synonyms: 3'-Hydroxyechinenone; 3'-hydroxyechinenone; 4-keto-3'-hydroxy-beta,beta-carotene

KEGG C15965; MetaCyc CPD-7861

Formed in:
- Echinenone => 3-Hydroxyechinenone (rxn07392, EC 1.14.13.-, 1.14.13.129)
- beta-Cryptoxanthin => 3-Hydroxyechinenone (rxn07395)
- NADH + O2 + H+ + Echinenone => H2O + NAD + 3-Hydroxyechinenone (rxn39821)
Consumed in:
- 3-Hydroxyechinenone => Adonirubin (rxn07397)
- 3-Hydroxyechinenone => Adonixanthin (rxn07400, EC 1.14.13.-, 1.14.13.129)
- NADH + O2 + H+ + 3-Hydroxyechinenone => H2O + NAD + Adonixanthin (rxn39823)